Compound: Maltohexaose
KEGG compound C01936

Properties
Formula: C36H62O31
Exact mass: 990.3275
Mol weight: 990.86

Comment
Maltodextrin
Same as: G00755

Cross-references
CAS: 34620-77-4
PubChem: 5041
ChEBI: 143182 27445
PDB-CCD: CEY[PDBj]
NIKKAJI: J133.214G
